MNXR164020: ornithine lipid ester-linked acyl 2-hydroxylase

Reaction: 2-oxoglutarate + an ornithine lipid + O2 = CO2 + succinate + a 2-hydroxyornithine lipid
Mass and charge balanced.
Compounds:
- 2-oxoglutarate (MNXM1368744; chebi:16810), C5H4O5, charge -2, SMILES O=C([O-])CCC(=O)C(=O)[O-]
- an ornithine lipid (MNXM732251; metacycM:ORNITHINE-LIPIDS), C11H18N2O5*2, charge 0, SMILES [*]CC(=O)O[C@H](C[*])CC(=O)N[C@@H](CCC[NH3+])C(=O)[O-]
- O2 (MNXM735438; chebi:15379), O2, charge 0, SMILES O=O
- CO2 (MNXM13; chebi:16526), CO2, charge 0, SMILES O=C=O
- succinate (MNXM25; chebi:30031), C4H4O4, charge -2, SMILES O=C([O-])CCC(=O)[O-]
- a 2-hydroxyornithine lipid (MNXM743743; metacycM:2-OH-Ornithine-Lipids), C11H18N2O6*2, charge 0, SMILES [*]C[C@H](CC(=O)N[C@@H](CCC[NH3+])C(=O)[O-])OC(=O)C([*])O
EC numbers: 1.14.11.58 (ornithine lipid ester-linked acyl 2-hydroxylase)

The same reaction in each source database:
- MetaCyc RXN-18677: an ornithine lipid + 2-oxoglutarate + dioxygen => a 2-hydroxyornithine lipid + succinate + CO2
